EC 4.1.1.65: phosphatidylserine decarboxylase

Other names: phosphatidyl-L-serine carboxy-lyase; PS decarboxylase
Class: Lyases (EC 4.-.-.-) > Carbon-carbon lyases (EC 4.1.-.-) > Carboxy-lyases (EC 4.1.1.-)
Reaction catalysed:
- a 1,2-diacyl-sn-glycero-3-phospho-L-serine + H(+) = a 1,2-diacyl-sn-glycero-3-phosphoethanolamine + CO2
Rhea reactions: a 1,2-diacyl-sn-glycero-3-phospho-L-serine + H(+) = a 1,2-diacyl-sn-glycero-3-phosphoethanolamine + CO2 (RHEA:20828)
Comments:
- The enzyme contains a tightly-bound pyruvoyl cofactor.
Cofactors recorded on its proteins: pyruvate (477), Ca(2+) (4)
Pathways recorded on its proteins:
- Phospholipid metabolism; phosphatidylethanolamine biosynthesis; phosphatidylethanolamine from CDP-diacylglycerol (471)
- Phospholipid metabolism; phosphatidylethanolamine biosynthesis (6)

Swiss-Prot proteins (477 in 467 organisms):
- Acidobacterium capsulatum (strain ATCC 51196 / DSM 11244 / BCRC 80197 / JCM 7670 / NBRC 15755 / NCIMB 13165 / 161): psd (C1F3M6)
- Acidovorax ebreus (strain TPSY) (Diaphorobacter sp. (strain TPSY)): psd (B9MAC0)
- Acinetobacter baumannii (strain AB0057): psd (B7I242)
- Acinetobacter baumannii (strain AB307-0294): psd (B7GUX2)
- Acinetobacter baumannii (strain ACICU): psd (B2I1N9)
- Acinetobacter baumannii (strain ATCC 17978 / DSM 105126 / CIP 53.77 / LMG 1025 / NCDC KC755 / 5377): psd (A3MA23)
- Acinetobacter baumannii (strain AYE): psd (B0V9W1)
- Acinetobacter baumannii (strain SDF): psd (B0VP52)
- Acinetobacter baylyi (strain ATCC 33305 / BD413 / ADP1): psd (Q6F6W3)
- Actinobacillus pleuropneumoniae serotype 3 (strain JL03): psd (B0BR01)
- Actinobacillus pleuropneumoniae serotype 5b (strain L20): psd (A3N255)
- Actinobacillus pleuropneumoniae serotype 7 (strain AP76): psd (B3H2F9)
- Afipia carboxidovorans (strain ATCC 49405 / DSM 1227 / KCTC 32145 / OM5) (Oligotropha carboxidovorans): psd (B6JHT1)
- Agrobacterium fabrum (strain C58 / ATCC 33970) (Agrobacterium tumefaciens (strain C58)): psd (Q8UGH4)
- Albidiferax ferrireducens (strain ATCC BAA-621 / DSM 15236 / T118) (Rhodoferax ferrireducens): psd (Q221E5)
- Alcanivorax borkumensis (strain ATCC 700651 / DSM 11573 / NCIMB 13689 / SK2): psd (Q0VMD7)
- Aliivibrio fischeri (strain ATCC 700601 / ES114) (Vibrio fischeri): psd (Q5E2C0)
- Aliivibrio fischeri (strain MJ11) (Vibrio fischeri): psd (B5FBS2)
- Aliivibrio salmonicida (strain LFI1238) (Vibrio salmonicida (strain LFI1238)): psd (B6EMR5)
- Alkalilimnicola ehrlichii (strain ATCC BAA-1101 / DSM 17681 / MLHE-1): psd (Q0AAC1)
- Alkaliphilus oremlandii (strain OhILAs) (Clostridium oremlandii (strain OhILAs)): psd (A8MJ83)
- Alteromonas mediterranea (strain DSM 17117 / CIP 110805 / LMG 28347 / Deep ecotype): psd (B4S0J5)
- Amoebophilus asiaticus (strain 5a2): psd (B3ESH0)
- Anaeromyxobacter dehalogenans (strain ATCC BAA-258 / DSM 21875 / 2CP-1): psd (B8JBF7)
- Anaeromyxobacter sp. (strain K): psd (B4UEL4)
- Anaplasma marginale (strain St. Maries): psd (Q5PB25)
- Anaplasma phagocytophilum (strain HZ): psd (Q2GKG5)
- Anoxybacillus flavithermus (strain DSM 21510 / WK1): psd (B7GKA2)
- Arabidopsis thaliana (Mouse-ear cress): PSD1 (Q84V22), PSD2 (F4KAK5), PSD3 (A4GNA8)
- Aromatoleum aromaticum (strain DSM 19018 / LMG 30748 / EbN1) (Azoarcus sp. (strain EbN1)): psd (Q5NXP3)
- Azoarcus olearius: psd (A1KBF9)
- Azobacteroides pseudotrichonymphae genomovar. CFP2: psd (B6YRI1)
- Azorhizobium caulinodans (strain ATCC 43989 / DSM 5975 / JCM 20966 / LMG 6465 / NBRC 14845 / NCIMB 13405 / ORS 571): psd (A8HXJ6)
- Azotobacter vinelandii: psd (Q44558)
- Azotobacter vinelandii (strain DJ / ATCC BAA-1303): psd (C1DLP2)
- Bacillus anthracis: psd (Q81LP7)
- Bacillus anthracis (strain A0248): psd (C3P929)
- Bacillus anthracis (strain CDC 684 / NRRL 3495): psd (C3L5U2)
- Bacillus cereus (strain 03BB102): psd (C1ESN2)
- Bacillus cereus (strain AH187): psd (B7HPN7)
- Bacillus cereus (strain AH820): psd (B7JNX0)
- Bacillus cereus (strain ATCC 10987 / NRS 248): psd (Q730J7)
- Bacillus cereus (strain ATCC 14579 / DSM 31 / CCUG 7414 / JCM 2152 / NBRC 15305 / NCIMB 9373 / NCTC 2599 / NRRL B-3711): psd (Q818C6)
- Bacillus cereus (strain B4264): psd (B7HCW5)
- Bacillus cereus (strain G9842): psd (B7IYJ1)
- Bacillus cereus (strain ZK / E33L): psd (Q634K5)
- Bacillus cytotoxicus (strain DSM 22905 / CIP 110041 / 391-98 / NVH 391-98): psd (A7GT32)
- Bacillus mycoides (strain KBAB4) (Bacillus weihenstephanensis): psd (A9VHW5)
- Bacillus subtilis (strain 168): psd (P39822)
- Bacillus thuringiensis (strain Al Hakam): psd (A0RIV4)
- Bacillus thuringiensis subsp. konkukian (strain 97-27): psd (Q6HDI5)
- Bacteroides fragilis (strain ATCC 25285 / DSM 2151 / CCUG 4856 / JCM 11019 / LMG 10263 / NCTC 9343 / Onslow / VPI 2553 / EN-2): psd (Q5LHJ3)
- Bacteroides fragilis (strain YCH46): psd (Q64YG8)
- Bacteroides thetaiotaomicron (strain ATCC 29148 / DSM 2079 / JCM 5827 / CCUG 10774 / NCTC 10582 / VPI-5482 / E50): psd (Q8A5K8)
- Bartonella bacilliformis (strain ATCC 35685 / KC583 / Herrer 020/F12,63): psd (A1US45)
- Bartonella henselae (strain ATCC 49882 / DSM 28221 / CCUG 30454 / Houston 1) (Rochalimaea henselae): psd (Q6G5G6)
- Bartonella quintana (strain Toulouse) (Rochalimaea quintana): psd (Q6G070)
- Bartonella tribocorum (strain DSM 28219 / CCUG 45778 / CIP 105476 / IBS 506): psd (A9IRR6)
- Baumannia cicadellinicola subsp. Homalodisca coagulata: psd (Q1LSP9)
- Beijerinckia indica subsp. indica (strain ATCC 9039 / DSM 1715 / NCIMB 8712): psd (B2IC55)
- Blochmanniella floridana: psd (Q7VQP8)
- Blochmanniella pennsylvanica (strain BPEN): psd (Q493W4)
- Bordetella avium (strain 197N): psd (Q2L0K8)
- Bordetella bronchiseptica (strain ATCC BAA-588 / NCTC 13252 / RB50) (Alcaligenes bronchisepticus): psd (Q7WIF7)
- Bordetella parapertussis (strain 12822 / ATCC BAA-587 / NCTC 13253): psd (Q7W6I5)
- Bordetella pertussis (strain Tohama I / ATCC BAA-589 / NCTC 13251): psd (Q7VYM4)
- Bordetella petrii (strain ATCC BAA-461 / DSM 12804 / CCUG 43448 / CIP 107267 / Se-1111R): psd (A9IM91)
- Bos taurus (Bovine): PISD (Q58DH2)
- Bradyrhizobium diazoefficiens (strain JCM 10833 / BCRC 13528 / IAM 13628 / NBRC 14792 / USDA 110): psd (Q89NP2)
- Bradyrhizobium sp. (strain BTAi1 / ATCC BAA-1182): psd (A5EHF4)
- Bradyrhizobium sp. (strain ORS 278): psd (A4YWZ6)
- Brevibacillus brevis (strain 47 / JCM 6285 / NBRC 100599): psd (C0Z4E2)
- Brucella abortus (strain 2308): psd (Q2YMI0)
- Brucella abortus (strain S19): psd (B2S9U3)
- Brucella abortus biovar 1 (strain 9-941): psd (Q57ES4)
- Brucella anthropi (strain ATCC 49188 / DSM 6882 / CCUG 24695 / JCM 21032 / LMG 3331 / NBRC 15819 / NCTC 12168 / Alc 37) (Ochrobactrum anthropi): psd (A6WWD3)
- Brucella canis (strain ATCC 23365 / NCTC 10854 / RM-666): psd (A9M8W7)
- Brucella melitensis biotype 1 (strain ATCC 23456 / CCUG 17765 / NCTC 10094 / 16M): psd (Q8YFM9)
- Brucella melitensis biotype 2 (strain ATCC 23457): psd (C0RHF0)
- Brucella ovis (strain ATCC 25840 / 63/290 / NCTC 10512): psd (A5VP16)
- Brucella suis (strain ATCC 23445 / NCTC 10510): psd (B0CKC7)
- Brucella suis biovar 1 (strain 1330): psd (Q8G285)
- Burkholderia ambifaria (strain ATCC BAA-244 / DSM 16087 / CCUG 44356 / LMG 19182 / AMMD) (Burkholderia cepacia (strain AMMD)): psd (Q0BDB7)
- Burkholderia ambifaria (strain MC40-6): psd (B1YTR9)
- Burkholderia cenocepacia (strain ATCC BAA-245 / DSM 16553 / LMG 16656 / NCTC 13227 / J2315 / CF5610) (Burkholderia cepacia (strain J2315)): psd (B4E5N4)
- Burkholderia cenocepacia (strain HI2424): psd (A0K936)
- Burkholderia lata (strain ATCC 17760 / DSM 23089 / LMG 22485 / NCIMB 9086 / R18194 / 383): psd (Q39ED3)
- Burkholderia mallei (strain ATCC 23344): psd (Q62IM1)
- Burkholderia mallei (strain NCTC 10247): psd (A3MI88)
- Burkholderia mallei (strain SAVP1): psd (A1V2K3)
- Burkholderia multivorans (strain ATCC 17616 / 249): psd (A9AJN2)
- Burkholderia orbicola (strain AU 1054): psd (Q1BV00)
- Burkholderia orbicola (strain MC0-3): psd (B1JVQ3)
- Burkholderia pseudomallei (strain 1106a): psd (A3NT92)
- Burkholderia pseudomallei (strain 1710b): psd (Q3JUC1)
- Burkholderia pseudomallei (strain 668): psd (A3N7K5)
- Burkholderia pseudomallei (strain K96243): psd (Q63VP5)
- Burkholderia thailandensis (strain ATCC 700388 / DSM 13276 / CCUG 48851 / CIP 106301 / E264): psd (Q2SZP7)
- Burkholderia vietnamiensis (strain G4 / LMG 22486) (Burkholderia cepacia (strain R1808)): psd (A4JGE2)
- Caenorhabditis elegans: psd-1 (Q10949)
- Campylobacter jejuni subsp. jejuni serotype O:2 (strain ATCC 700819 / NCTC 11168): psd (Q9PP76)
- Candida albicans (strain SC5314 / ATCC MYA-2876) (Yeast): PSD1 (Q5ABC5), PSD2 (Q5AK66)
- Carboxydothermus hydrogenoformans (strain ATCC BAA-161 / DSM 6008 / Z-2901): psd (Q3ADL6)
- Cereibacter sphaeroides (strain ATCC 17023 / DSM 158 / JCM 6121 / CCUG 31486 / LMG 2827 / NBRC 12203 / NCIMB 8253 / ATH 2.4.1.) (Rhodobacter sphaeroides): psd (Q3IZY9)
- Cereibacter sphaeroides (strain ATCC 17025 / ATH 2.4.3) (Rhodobacter sphaeroides): psd (A4WVB2)
- Cereibacter sphaeroides (strain ATCC 17029 / ATH 2.4.9) (Rhodobacter sphaeroides): psd (A3PMB0)
- Cereibacter sphaeroides (strain KD131 / KCTC 12085) (Rhodobacter sphaeroides): psd (B9KLR2)
- Chelativorans sp. (strain BNC1): psd (Q11JQ0)
- Chlamydia abortus (strain DSM 27085 / S26/3) (Chlamydophila abortus): psd (Q5L4W1)
- Chlamydia caviae (strain ATCC VR-813 / DSM 19441 / 03DC25 / GPIC) (Chlamydophila caviae): psd (Q821L3)
- Chlamydia felis (strain Fe/C-56) (Chlamydophila felis): psd (Q256C9)
- Chlamydia muridarum (strain MoPn / Nigg): psd (Q9PLM7)
- Chlamydia pneumoniae (Chlamydophila pneumoniae): psd (Q9Z767)
- Chlamydia trachomatis serovar A (strain ATCC VR-571B / DSM 19440 / HAR-13): psd (Q3KKZ5)
- Chlamydia trachomatis serovar D (strain ATCC VR-885 / DSM 19411 / UW-3/Cx): psd (P0CD79)
- Chlamydia trachomatis serovar L2 (strain ATCC VR-902B / DSM 19102 / 434/Bu): psd (B0B8S5)
- Chlamydia trachomatis serovar L2b (strain UCH-1/proctitis): psd (B0BAF4)
- Chlorobaculum parvum (strain DSM 263 / NCIMB 8327) (Chlorobium vibrioforme subsp. thiosulfatophilum): psd (B3QM38)
- Chlorobaculum tepidum (strain ATCC 49652 / DSM 12025 / NBRC 103806 / TLS) (Chlorobium tepidum): psd (Q93SU4)
- Chlorobium chlorochromatii (strain CaD3): psd (Q3APS7)
- Chlorobium limicola (strain DSM 245 / NBRC 103803 / 6330): psd (B3EH32)
- Chlorobium luteolum (strain DSM 273 / BCRC 81028 / 2530) (Pelodictyon luteolum): psd (Q3B2G7)
- Chlorobium phaeobacteroides (strain BS1): psd (B3EMS8)
- Chlorobium phaeobacteroides (strain DSM 266 / SMG 266 / 2430): psd (A1BE07)
- Chlorobium phaeovibrioides (strain DSM 265 / 1930) (Prosthecochloris vibrioformis (strain DSM 265)): psd (A4SG02)
- Chloroherpeton thalassium (strain ATCC 35110 / GB-78): psd (B3QU02)
- Chromobacterium violaceum (strain ATCC 12472 / DSM 30191 / JCM 1249 / CCUG 213 / NBRC 12614 / NCIMB 9131 / NCTC 9757 / MK): psd (Q7P0H6)
- Chromohalobacter israelensis (strain ATCC BAA-138 / DSM 3043 / CIP 106854 / NCIMB 13768 / 1H11) (Chromohalobacter salexigens): psd (Q1QUI2)
- Citrifermentans bemidjiense (strain ATCC BAA-1014 / DSM 16622 / JCM 12645 / Bem) (Geobacter bemidjiensis): psd (B5EHU9)
- Citrobacter koseri (strain ATCC BAA-895 / CDC 4225-83 / SGSC4696): psd (A8AMN8)
- Clostridium acetobutylicum (strain ATCC 824 / DSM 792 / JCM 1419 / IAM 19013 / LMG 5710 / NBRC 13948 / NRRL B-527 / VKM B-1787 / 2291 / W): psd1 (Q97N08), psd2 (Q97KW7)
- Clostridium beijerinckii (strain ATCC 51743 / NCIMB 8052) (Clostridium acetobutylicum): psd (A6LPC8)
- Clostridium botulinum (strain 657 / Type Ba4): psd (C3KXS2)
- Clostridium botulinum (strain ATCC 19397 / Type A): psd (A7FQ59)
- Clostridium botulinum (strain Alaska E43 / Type E3): psd (B2UX63)
- Clostridium botulinum (strain Eklund 17B / Type B): psd (B2THF2)
- Clostridium botulinum (strain Hall / ATCC 3502 / NCTC 13319 / Type A): psd (A5HXS0)
- Clostridium botulinum (strain Kyoto / Type A2): psd (C1FPI8)
- Clostridium botulinum (strain Langeland / NCTC 10281 / Type F): psd (A7G9C7)
- Clostridium botulinum (strain Loch Maree / Type A3): psd (B1L1M1)
- Clostridium kluyveri (strain ATCC 8527 / DSM 555 / NBRC 12016 / NCIMB 10680 / K1): psd (A5N497)
- Clostridium kluyveri (strain NBRC 12016): psd (B9DXW5)
- Clostridium novyi (strain NT): psd (A0Q3R9)
- Clostridium pasteurianum: psd (Q46192)
- Clostridium perfringens (strain 13 / Type A): psd (Q8XPD5)
- Clostridium perfringens (strain ATCC 13124 / DSM 756 / JCM 1290 / NCIMB 6125 / NCTC 8237 / Type A): psd (Q0TV39)
- Clostridium perfringens (strain SM101 / Type A): psd (Q0SWT6)
- Clostridium tetani (strain Massachusetts / E88): psd (Q899T7)
- Colwellia psychrerythraea (strain 34H / ATCC BAA-681) (Vibrio psychroerythus): psd (Q47VZ2)
- Coxiella burnetii (strain CbuG_Q212) (Coxiella burnetii (strain Q212)): psd (B6J316)
- Coxiella burnetii (strain CbuK_Q154) (Coxiella burnetii (strain Q154)): psd (B6J9C5)
- Coxiella burnetii (strain Dugway 5J108-111): psd (A9KEZ8)
- Coxiella burnetii (strain RSA 331 / Henzerling II): psd (A9NAS0)
- Coxiella burnetii (strain RSA 493 / Nine Mile phase I): psd (Q83AQ4)
- Cricetulus griseus (Chinese hamster) (Cricetulus barabensis griseus): Pisd (P27465)
- Cronobacter sakazakii (strain ATCC BAA-894) (Enterobacter sakazakii): psd (A7MMA5)
- Cupriavidus metallidurans (strain ATCC 43123 / DSM 2839 / NBRC 102507 / CH34) (Ralstonia metallidurans): psd (Q1LPX5)
- Cupriavidus necator (strain ATCC 17699 / DSM 428 / KCTC 22496 / NCIMB 10442 / H16 / Stanier 337) (Ralstonia eutropha): psd (Q0KCU1)
- Cupriavidus pinatubonensis (strain JMP 134 / LMG 1197) (Cupriavidus necator (strain JMP 134)): psd (Q473V4)
- Cupriavidus taiwanensis (strain DSM 17343 / BCRC 17206 / CCUG 44338 / CIP 107171 / LMG 19424 / R1) (Ralstonia taiwanensis (strain LMG 19424)): psd (B3R3V5)
- Cytophaga hutchinsonii (strain ATCC 33406 / DSM 1761 / CIP 103989 / NBRC 15051 / NCIMB 9469 / D465): psd (Q11Y69)
- Dechloromonas aromatica (strain RCB): psd (Q47C25)
- Delftia acidovorans (strain DSM 14801 / SPH-1): psd (A9C3H8)
- Desulfitobacterium hafniense (strain DSM 10664 / DCB-2): psd (B8FQ96)
- Desulfitobacterium hafniense (strain Y51): psd (Q24UV7)
- Desulfotalea psychrophila (strain LSv54 / DSM 12343): psd (Q6AJI0)
- Desulfovibrio desulfuricans (strain ATCC 27774 / DSM 6949 / MB): psd (B8J4F6)
- Dickeya dadantii (strain 3937) (Erwinia chrysanthemi (strain 3937)): psd (Q9EV04)
- Dinoroseobacter shibae (strain DSM 16493 / NCIMB 14021 / DFL 12): psd (A8LIK6)
- Ectopseudomonas mendocina (strain ymp) (Pseudomonas mendocina): psd (A4XPX3)
- Ehrlichia canis (strain Jake): psd (Q3YSG2)
- Ehrlichia chaffeensis (strain ATCC CRL-10679 / Arkansas): psd (Q2GG56)
- Ehrlichia ruminantium (strain Gardel): psd (Q5FHJ9)
- Ehrlichia ruminantium (strain Welgevonden): psd (Q5HBL4)
- Ehrlichia sennetsu (strain ATCC VR-367 / Miyayama) (Neorickettsia sennetsu): psd (Q2GEF4)
- Erwinia tasmaniensis (strain DSM 17950 / CFBP 7177 / CIP 109463 / NCPPB 4357 / Et1/99): psd (B2VCV2)
- Erythrobacter litoralis (strain HTCC2594): psd (Q2NBU9)
- Escherichia coli (strain 55989 / EAEC): psd (B7LC21)
- Escherichia coli (strain ATCC 8739 / DSM 1576 / NBRC 3972 / NCIMB 8545 / WDCM 00012 / Crooks): psd (B1IT43)
- Escherichia coli (strain K12 / DH10B): psd (B1XDR4)
- Escherichia coli (strain K12 / MC4100 / BW2952): psd (C5A1F4)
- Escherichia coli (strain K12): psd (P0A8K1)
- Escherichia coli (strain SE11): psd (B6I267)
- Escherichia coli (strain SMS-3-5 / SECEC): psd (B1LQI3)
- Escherichia coli (strain UTI89 / UPEC): psd (Q1R397)
- Escherichia coli O127:H6 (strain E2348/69 / EPEC): psd (B7UPY0)
- Escherichia coli O139:H28 (strain E24377A / ETEC): psd (A7ZV31)
- Escherichia coli O157:H7: psd (P0A8K3)
- Escherichia coli O157:H7 (strain EC4115 / EHEC): psd (B5Z2G9)
- Escherichia coli O17:K52:H18 (strain UMN026 / ExPEC): psd (B7NG97)
- Escherichia coli O45:K1 (strain S88 / ExPEC): psd (B7MKW7)
- Escherichia coli O6:H1 (strain CFT073 / ATCC 700928 / UPEC): psd (P0A8K2)
- Escherichia coli O6:K15:H31 (strain 536 / UPEC): psd (Q0T9N1)
- Escherichia coli O7:K1 (strain IAI39 / ExPEC): psd (B7NTL9)
- Escherichia coli O8 (strain IAI1): psd (B7M8S3)
- Escherichia coli O81 (strain ED1a): psd (B7MSX5)
- Escherichia coli O9:H4 (strain HS): psd (A8A7Q7)
- Escherichia fergusonii (strain ATCC 35469 / DSM 13698 / CCUG 18766 / IAM 14443 / JCM 21226 / LMG 7866 / NBRC 102419 / NCTC 12128 / CDC 0568-73): psd (B7LLU4)
- Francisella philomiragia subsp. philomiragia (strain ATCC 25017 / CCUG 19701 / FSC 153 / O#319-036): psd (B0TZM7)
- Francisella tularensis subsp. holarctica (strain FTNF002-00 / FTA): psd (A7NAF0)
- Francisella tularensis subsp. holarctica (strain LVS): psd (Q2A4Y0)
- Francisella tularensis subsp. holarctica (strain OSU18): psd (Q0BN99)
- Francisella tularensis subsp. mediasiatica (strain FSC147): psd (B2SFB2)
- Francisella tularensis subsp. novicida (strain ATCC 15482 / CCUG 33449 / U112): psd (A0Q562)
- Francisella tularensis subsp. tularensis (strain FSC 198): psd (Q14J65)
- Francisella tularensis subsp. tularensis (strain SCHU S4 / Schu 4): psd (Q5NHR3)
- Francisella tularensis subsp. tularensis (strain WY96-3418): psd (A4IZN0)
- Fusobacterium nucleatum subsp. nucleatum (strain ATCC 25586 / DSM 15643 / BCRC 10681 / CIP 101130 / JCM 8532 / KCTC 2640 / LMG 13131 / VPI 4355): psd (Q8RGF2)
- Geobacillus kaustophilus (strain HTA426): psd (Q5KWX3)
- Geobacillus sp. (strain WCH70): psd (C5D4W6)
- Geobacter metallireducens (strain ATCC 53774 / DSM 7210 / GS-15): psd (Q39W75)
- Geobacter sp. (strain M21): psd (C6E524)
- Geobacter sulfurreducens (strain ATCC 51573 / DSM 12127 / PCA): psd (Q74BX0)
- Geotalea daltonii (strain DSM 22248 / JCM 15807 / FRC-32) (Geobacter daltonii): psd (B9M5B0)
- Geotalea uraniireducens (strain Rf4) (Geobacter uraniireducens): psd (A5G7V2)
- Gillisella ampelina (strain ATCC BAA-846 / DSM 112012 / S4) (Agrobacterium vitis): psd (B9JUQ5)
- Glaesserella parasuis serovar 5 (strain SH0165) (Haemophilus parasuis): psd (B8F658)
- Gluconacetobacter diazotrophicus (strain ATCC 49037 / DSM 5601 / CCUG 37298 / CIP 103539 / LMG 7603 / PAl5): psd (A9H1G5)
- Gluconobacter oxydans (strain 621H) (Gluconobacter suboxydans): psd (Q5FU81)
- Granulibacter bethesdensis (strain ATCC BAA-1260 / CGDNIH1): psd (Q0BVB3)
- Haemophilus ducreyi (strain 35000HP / ATCC 700724): psd (Q7VNA7)
- Haemophilus influenzae (strain 86-028NP): psd (Q4QP27)
- Haemophilus influenzae (strain ATCC 51907 / DSM 11121 / KW20 / Rd): psd (P43789)
- Hahella chejuensis (strain KCTC 2396): psd (Q2SBA8)
- Halalkalibacterium halodurans (strain ATCC BAA-125 / DSM 18197 / FERM 7344 / JCM 9153 / C-125) (Bacillus halodurans): psd (Q9KDA3)
- Halorhodospira halophila (strain DSM 244 / SL1) (Ectothiorhodospira halophila (strain DSM 244 / SL1)): psd (A1WV88)
- Hamiltonella defensa subsp. Acyrthosiphon pisum (strain 5AT): psd (C4K3T9)
- Helicobacter pylori (strain ATCC 700392 / 26695) (Campylobacter pylori): psd (O25911)
- Helicobacter pylori (strain HPAG1): psd (Q1CRQ1)
- Helicobacter pylori (strain J99 / ATCC 700824) (Campylobacter pylori J99): psd (Q9ZJN0)
- Helicobacter pylori (strain P12): psd (B6JNM7)
- Helicobacter pylori (strain Shi470): psd (B2UVC1)
- Herminiimonas arsenicoxydans: psd (A4G529)
- Histophilus somni (strain 129Pt) (Haemophilus somnus): psd (Q0I4T3)
- Histophilus somni (strain 2336) (Haemophilus somnus): psd (B0UWL4)
- Homo sapiens (Human): PISD (Q9UG56)
- Hydrogenovibrio crunogenus (strain DSM 25203 / XCL-2) (Thiomicrospira crunogena): psd (Q31H64)
- Idiomarina loihiensis (strain ATCC BAA-735 / DSM 15497 / L2-TR): psd (Q5QVW0)
- Klebsiella pneumoniae subsp. pneumoniae (strain ATCC 700721 / MGH 78578): psd (A6TH77)
- Klebsiella variicola (strain 342) (Klebsiella pneumoniae): psd (B5Y342)
- Komagataella phaffii (strain GS115 / ATCC 20864) (Yeast) (Pichia pastoris): PSD1 (C4QX80), PSD2 (C4R360)
- Koribacter versatilis (strain Ellin345): psd (Q1IP39)
- Lawsonia intracellularis (strain PHE/MN1-00): psd (Q1MQ97)
- Legionella pneumophila (strain Corby): psd (A5IIH5)
- Legionella pneumophila (strain Lens): psd (Q5WSH5)
- Legionella pneumophila (strain Paris): psd (Q5X0Q0)
- Legionella pneumophila subsp. pneumophila (strain Philadelphia 1 / ATCC 33152 / DSM 7513): psd (Q5ZRA9)
- Magnetococcus marinus (strain ATCC BAA-1437 / JCM 17883 / MC-1): psd (A0L627)
- Mannheimia succiniciproducens (strain KCTC 0769BP / MBEL55E): psd (Q65RD9)
- Marinobacter nauticus (strain ATCC 700491 / DSM 11845 / VT8) (Marinobacter aquaeolei): psd (A1U4D6)
- Mesorhizobium japonicum (strain LMG 29417 / CECT 9101 / MAFF 303099) (Mesorhizobium loti (strain MAFF 303099)): psd (Q984W0)
- Methylibium petroleiphilum (strain ATCC BAA-1232 / LMG 22953 / PM1): psd (A2SJL1)
- Methylobacillus flagellatus (strain ATCC 51484 / DSM 6875 / VKM B-1610 / KT): psd (Q1GZE8)
- Methylocella silvestris (strain DSM 15510 / CIP 108128 / LMG 27833 / NCIMB 13906 / BL2): psd (B8EMY8)
- Methylococcus capsulatus (strain ATCC 33009 / NCIMB 11132 / Bath): psd (Q608T0)
- Mus musculus (Mouse): Pisd (Q8BSF4)
- Mycobacterium avium (strain 104): psd (A0QLQ2)
- Mycobacterium bovis (strain ATCC BAA-935 / AF2122/97): psd (P67548)
- Mycobacterium bovis (strain BCG / Pasteur 1173P2): psd (A1KFQ9)
- Mycobacterium bovis (strain BCG / Tokyo 172 / ATCC 35737 / TMC 1019): psd (C1AKB3)
- Mycobacterium leprae (strain Br4923): psd (B8ZUA0)
- Mycobacterium leprae (strain TN): psd (Q9CCW9)
- Mycobacterium marinum (strain ATCC BAA-535 / M): psd (B2HQP4)
- Mycobacterium sp. (strain JLS): psd (A3PU20)
- Mycobacterium sp. (strain KMS): psd (A1UAG5)
- Mycobacterium sp. (strain MCS): psd (Q1BEG9)
- Mycobacterium tuberculosis (strain ATCC 25177 / H37Ra): psd (A5TZG3)
- Mycobacterium tuberculosis (strain ATCC 25618 / H37Rv): psd (P9WHQ5)
- Mycobacterium tuberculosis (strain CDC 1551 / Oshkosh): psd (P9WHQ4)
- Mycobacterium ulcerans (strain Agy99): psd (A0PNL2)
- Mycobacteroides abscessus (strain ATCC 19977 / DSM 44196 / CCUG 20993 / CIP 104536 / JCM 13569 / NCTC 13031 / TMC 1543 / L948) (Mycobacterium abscessus): psd (B1MH53)
- Mycolicibacterium gilvum (strain PYR-GCK) (Mycobacterium gilvum (strain PYR-GCK)): psd (A4T2V6)
- Mycolicibacterium paratuberculosis (strain ATCC BAA-968 / K-10) (Mycobacterium paratuberculosis): psd (Q73SZ2)
- Mycolicibacterium smegmatis (strain ATCC 700084 / mc(2)155) (Mycobacterium smegmatis): psd (A0QQS6)
- Mycolicibacterium vanbaalenii (strain DSM 7251 / JCM 13017 / BCRC 16820 / KCTC 9966 / NRRL B-24157 / PYR-1) (Mycobacterium vanbaalenii): psd (A1T339)
- Myxococcus xanthus (strain DK1622): psd (Q1D614)
- Neisseria gonorrhoeae: psd (Q50967)
- Neisseria gonorrhoeae (strain ATCC 700825 / FA 1090): psd (Q5F7H2)
- Neisseria gonorrhoeae (strain NCCP11945): psd (B4RJK0)
- Neisseria meningitidis serogroup A / serotype 4A (strain DSM 15465 / Z2491): psd (Q9JUS3)
- Neisseria meningitidis serogroup B (strain ATCC BAA-335 / MC58): psd (Q9JZP0)
- Neisseria meningitidis serogroup C (strain 053442): psd (A9M4G3)
- Neisseria meningitidis serogroup C / serotype 2a (strain ATCC 700532 / DSM 15464 / FAM18): psd (A1KTN1)
- Nitratidesulfovibrio vulgaris (strain ATCC 29579 / DSM 644 / CCUG 34227 / NCIMB 8303 / VKM B-1760 / Hildenborough) (Desulfovibrio vulgaris): psd (Q726X7)
- Nitrobacter hamburgensis (strain DSM 10229 / NCIMB 13809 / X14): psd (Q1QN82)
- Nitrobacter winogradskyi (strain ATCC 25391 / DSM 10237 / CIP 104748 / NCIMB 11846 / Nb-255): psd (Q3ST95)
- Nitrosococcus oceani (strain ATCC 19707 / BCRC 17464 / JCM 30415 / NCIMB 11848 / C-107): psd (Q3J754)
- Nitrosomonas europaea (strain ATCC 19718 / CIP 103999 / KCTC 2705 / NBRC 14298): psd (Q82UZ4)
- Nitrosomonas eutropha (strain DSM 101675 / C91 / Nm57): psd (Q0AGM1)
- Nitrosospira multiformis (strain ATCC 25196 / NCIMB 11849 / C 71): psd (Q2YB83)
- Nocardia farcinica (strain IFM 10152): psd (Q5YNV8)
- Novosphingobium aromaticivorans (strain ATCC 700278 / DSM 12444 / CCUG 56034 / CIP 105152 / NBRC 16084 / F199): psd (Q2G8L3)
- Oleidesulfovibrio alaskensis (strain ATCC BAA-1058 / DSM 17464 / G20) (Desulfovibrio alaskensis): psd (Q30WD6)
- Oryza sativa subsp. japonica (Rice): PSD1 (Q10T43), PSD2 (Q5JN42)
- Parabacteroides distasonis (strain ATCC 8503 / DSM 20701 / CIP 104284 / JCM 5825 / NCTC 11152): psd (A6LF25)
- Paraburkholderia phymatum (strain DSM 17167 / CIP 108236 / LMG 21445 / STM815) (Burkholderia phymatum): psd (B2JDN8)
- Paraburkholderia phytofirmans (strain DSM 17436 / LMG 22146 / PsJN) (Burkholderia phytofirmans): psd (B2T2D2)
- Paraburkholderia xenovorans (strain LB400): psd (Q142I5)
- Paramagnetospirillum magneticum (strain ATCC 700264 / AMB-1) (Magnetospirillum magneticum): psd (Q2W9R7)
- Parvibaculum lavamentivorans (strain DS-1 / DSM 13023 / NCIMB 13966): psd (A7HS52)
- Pasteurella multocida (strain Pm70): psd (Q9CJU2)
- Pectobacterium atrosepticum (strain SCRI 1043 / ATCC BAA-672) (Erwinia carotovora subsp. atroseptica): psd (Q6D035)
- Pelagibacter ubique (strain HTCC1062): psd (Q4FMX4)
- Pelobacter propionicus (strain DSM 2379 / NBRC 103807 / OttBd1): psd (A1AS38)
- Pelodictyon phaeoclathratiforme (strain DSM 5477 / BU-1): psd (B4SE07)
- Phocaeicola vulgatus (strain ATCC 8482 / DSM 1447 / JCM 5826 / CCUG 4940 / NBRC 14291 / NCTC 11154) (Bacteroides vulgatus): psd (A6L1J5)
- Photobacterium profundum (strain SS9): psd (Q6LM21)
- Photorhabdus laumondii subsp. laumondii (strain DSM 15139 / CIP 105565 / TT01) (Photorhabdus luminescens subsp. laumondii): psd (Q7MYS6)
- Plasmodium falciparum: Q9GPP8
- Plasmodium knowlesi (strain H): PKH_072580 (B3L2V1)
- Polaromonas naphthalenivorans (strain CJ2): psd (A1VUQ1)
- Polaromonas sp. (strain JS666 / ATCC BAA-500): psd (Q121P6)
- Polynucleobacter asymbioticus (strain DSM 18221 / CIP 109841 / QLW-P1DMWA-1) (Polynucleobacter necessarius subsp. asymbioticus): psd (A4SXR2)
- Pongo abelii (Sumatran orangutan) (Pongo pygmaeus abelii): PISD (Q5R8I8)
- Porphyromonas gingivalis (strain ATCC 33277 / DSM 20709 / CIP 103683 / JCM 12257 / NCTC 11834 / 2561): psd (B2RJF8)
- Porphyromonas gingivalis (strain ATCC BAA-308 / W83): psd (Q7MVS5)
- Prosthecochloris aestuarii (strain DSM 271 / SK 413): psd (B4S5J9)
- Pseudoalteromonas atlantica (strain T6c / ATCC BAA-1087): psd (Q15Q53)
- Pseudoalteromonas translucida (strain TAC 125): psd (Q3IFN3)
- Pseudomonas aeruginosa (strain ATCC 15692 / DSM 22644 / CIP 104116 / JCM 14847 / LMG 12228 / 1C / PRS 101 / PAO1): psd (Q9HUK8)
- Pseudomonas aeruginosa (strain LESB58): psd (B7V346)
- Pseudomonas aeruginosa (strain UCBPP-PA14): psd (Q02F61)
- Pseudomonas entomophila (strain DSM 28517 / CCUG 61470 / CECT 7985 / L48): psd (Q1I433)
- Pseudomonas fluorescens (strain ATCC BAA-477 / NRRL B-23932 / Pf-5): psd (Q4KJ87)
- Pseudomonas fluorescens (strain Pf0-1): psd (Q3KJ03)
- Pseudomonas fluorescens (strain SBW25): psd (C3KDM6)
- Pseudomonas paraeruginosa (strain DSM 24068 / PA7) (Pseudomonas aeruginosa (strain PA7)): psd (A6VD70)
- Pseudomonas putida (strain ATCC 47054 / DSM 6125 / CFBP 8728 / NCIMB 11950 / KT2440): psd (Q88DB9)
- Pseudomonas putida (strain ATCC 700007 / DSM 6899 / JCM 31910 / BCRC 17059 / LMG 24140 / F1): psd (A5W9U4)
- Pseudomonas putida (strain GB-1): psd (B0KL10)
- Pseudomonas putida (strain W619): psd (B1JAE9)
- Psychrobacter arcticus (strain DSM 17307 / VKM B-2377 / 273-4): psd (Q4FQD5)
- Psychrobacter cryohalolentis (strain ATCC BAA-1226 / DSM 17306 / VKM B-2378 / K5): psd (Q1Q8K8)
- Psychromonas ingrahamii (strain DSM 17664 / CCUG 51855 / 37): psd (A1SZV9)
- Ralstonia nicotianae (strain ATCC BAA-1114 / GMI1000) (Ralstonia solanacearum): psd (Q8XXN9)
- Ralstonia pickettii (strain 12J): psd (B2U7S2)
- Rattus norvegicus (Rat): Pisd (D3ZAW2)
- Rhizobium etli (strain ATCC 51251 / DSM 11541 / JCM 21823 / NBRC 15573 / CFN 42): psd (Q2KAC2)
- Rhizobium etli (strain CIAT 652): psd (B3PUR0)
- Rhizobium johnstonii (strain DSM 114642 / LMG 32736 / 3841) (Rhizobium leguminosarum bv. viciae): psd (Q1MJ32)
- Rhizobium leguminosarum bv. trifolii (strain WSM2304): psd (B5ZW97)
- Rhizobium meliloti (strain 1021) (Ensifer meliloti) (Sinorhizobium meliloti): psd (Q9FDI9)
- Rhizobium rhizogenes (strain K84 / ATCC BAA-868) (Agrobacterium radiobacter): psd (B9JC94)
- Rhodococcus erythropolis (strain PR4 / NBRC 100887): psd (C0ZUI0)
- Rhodococcus jostii (strain RHA1): psd (Q0SES0)
- Rhodococcus opacus (strain B4): psd (C1B0C2)
- Rhodopirellula baltica (strain DSM 10527 / NCIMB 13988 / SH1): psd (Q7UTK9)
- Rhodopseudomonas palustris (strain ATCC BAA-98 / CGA009): psd (Q6N898)
- Rhodopseudomonas palustris (strain BisA53): psd (Q07Q32)
- Rhodopseudomonas palustris (strain BisB18): psd (Q216N7)
- Rhodopseudomonas palustris (strain BisB5): psd (Q139C9)
- Rhodopseudomonas palustris (strain HaA2): psd (Q2IUP7)
- Rhodopseudomonas palustris (strain TIE-1): psd (B3QCT3)
- Rhodospirillum rubrum (strain ATCC 11170 / ATH 1.1.1 / DSM 467 / LMG 4362 / NCIMB 8255 / S1): psd (Q2RNB6)
- Rickettsia africae (strain ESF-5): psd (C3PMT8)
- Rickettsia akari (strain Hartford): psd (A8GMN9)
- Rickettsia bellii (strain OSU 85-389): psd (A8GW88)
- Rickettsia bellii (strain RML369-C): psd (Q1RHW4)
- Rickettsia canadensis (strain McKiel): psd (A8EXZ0)
- Rickettsia conorii (strain ATCC VR-613 / Malish 7): psd (Q92IU5)
- Rickettsia felis (strain ATCC VR-1525 / URRWXCal2) (Rickettsia azadi): psd (Q4UKN0)
- Rickettsia peacockii (strain Rustic): psd (C4K0V0)
- Rickettsia prowazekii (strain Madrid E): psd (Q9ZDT4)
- Rickettsia rickettsii (strain Iowa): psd (B0BWR2)
- Rickettsia rickettsii (strain Sheila Smith): psd (A8GRB1)
- Rickettsia typhi (strain ATCC VR-144 / Wilmington): psd (Q68XC8)
- Ruegeria pomeroyi (strain ATCC 700808 / DSM 15171 / DSS-3) (Silicibacter pomeroyi): psd (Q5LKT7)
- Ruegeria sp. (strain TM1040) (Silicibacter sp.): psd (Q1GMQ8)
- Ruminiclostridium cellulolyticum (strain ATCC 35319 / DSM 5812 / JCM 6584 / H10) (Clostridium cellulolyticum): psd (B8I6U9)
- Saccharomyces cerevisiae (strain ATCC 204508 / S288c) (Baker's yeast): PSD1 (P39006), PSD2 (P53037)
- Saccharophagus degradans (strain 2-40 / ATCC 43961 / DSM 17024): psd (Q21H90)
- Saccharopolyspora erythraea (strain ATCC 11635 / DSM 40517 / JCM 4748 / NBRC 13426 / NCIMB 8594 / NRRL 2338): psd (A4F743)
- Salinibacter ruber (strain DSM 13855 / M31): psd (Q2S3Y8)
- Salmonella agona (strain SL483): psd (B5F377)
- Salmonella arizonae (strain ATCC BAA-731 / CDC346-86 / RSK2980): psd (A9MFQ0)
- Salmonella choleraesuis (strain SC-B67): psd (Q57GM9)
- Salmonella dublin (strain CT_02021853): psd (B5FRL8)
- Salmonella enteritidis PT4 (strain P125109): psd (B5R023)
- Salmonella gallinarum (strain 287/91 / NCTC 13346): psd (B5R9A9)
- Salmonella heidelberg (strain SL476): psd (B4TF96)
- Salmonella newport (strain SL254): psd (B4T2Q7)
- Salmonella paratyphi A (strain AKU_12601): psd (B5BKH1)
- Salmonella paratyphi A (strain ATCC 9150 / SARB42): psd (Q5PLG9)
- Salmonella paratyphi B (strain ATCC BAA-1250 / SPB7): psd (A9N419)
- Salmonella paratyphi C (strain RKS4594): psd (C0Q6C0)
- Salmonella schwarzengrund (strain CVM19633): psd (B4TSE2)
- Salmonella typhi: psd (Q8Z194)
- Salmonella typhimurium (strain LT2 / SGSC1412 / ATCC 700720): psd (Q8ZKB1)
- Schizosaccharomyces pombe (strain 972 / ATCC 24843) (Fission yeast): psd1 (O14333), psd2 (Q9UTB5), psd3 (O14111)
- Shewanella amazonensis (strain ATCC BAA-1098 / SB2B): psd (A1SA30)
- Shewanella baltica (strain OS155 / ATCC BAA-1091): psd (A3D015)
- Shewanella baltica (strain OS185): psd (A6WSW1)
- Shewanella baltica (strain OS195): psd (A9L3W8)
- Shewanella baltica (strain OS223): psd (B8ECB2)
- Shewanella denitrificans (strain OS217 / ATCC BAA-1090 / DSM 15013): psd (Q12J86)
- Shewanella frigidimarina (strain NCIMB 400): psd (Q07XV9)
- Shewanella halifaxensis (strain HAW-EB4): psd (B0TU73)
- Shewanella loihica (strain ATCC BAA-1088 / PV-4): psd (A3QAD1)
- Shewanella pealeana (strain ATCC 700345 / ANG-SQ1): psd (A8H8H5)
- Shewanella putrefaciens (strain CN-32 / ATCC BAA-453): psd (A4YAL8)
- Shewanella sediminis (strain HAW-EB3): psd (A8FRC6)
- Shewanella sp. (strain ANA-3): psd (A0KSQ8)
- Shewanella sp. (strain MR-4): psd (Q0HMP8)
- Shewanella sp. (strain MR-7): psd (Q0HR33)
- Shewanella sp. (strain W3-18-1): psd (A1RFQ8)
- Shewanella woodyi (strain ATCC 51908 / MS32): psd (B1KHV8)
- Shigella boydii serotype 18 (strain CDC 3083-94 / BS512): psd (B2TY38)
- Shigella boydii serotype 4 (strain Sb227): psd (Q31T93)
- Shigella dysenteriae serotype 1 (strain Sd197): psd (Q328E0)
- Shigella flexneri: psd (P0A8K4)
- Shigella flexneri serotype 5b (strain 8401): psd (Q0SXB9)
- Shigella sonnei (strain Ss046): psd (Q3YUI0)
- Sinorhizobium fredii (strain NBRC 101917 / NGR234): psd (C3M997)
- Sinorhizobium medicae (strain WSM419) (Ensifer medicae): psd (A6U7E9)
- Sodalis glossinidius (strain morsitans): psd (Q2NW88)
- Solibacter usitatus (strain Ellin6076): psd (Q027V0)
- Solidesulfovibrio magneticus (strain ATCC 700980 / DSM 13731 / RS-1) (Desulfovibrio magneticus): psd (C4XPA6)
- Sphingopyxis alaskensis (strain DSM 13593 / LMG 18877 / RB2256) (Sphingomonas alaskensis): psd (Q1GRP7)
- Stenotrophomonas maltophilia (strain K279a): psd (B2FP04)
- Stenotrophomonas maltophilia (strain R551-3): psd (B4SQW4)
- Streptomyces avermitilis (strain ATCC 31267 / DSM 46492 / JCM 5070 / NBRC 14893 / NCIMB 12804 / NRRL 8165 / MA-4680): psd (Q82LU4)
- Streptomyces coelicolor (strain ATCC BAA-471 / A3(2) / M145): psd (Q9ZBK6)
- Streptomyces griseus subsp. griseus (strain JCM 4626 / CBS 651.72 / NBRC 13350 / KCC S-0626 / ISP 5235): psd (B1VV20)
- Stutzerimonas stutzeri (strain A1501) (Pseudomonas stutzeri): psd (A4VR22)
- Symbiobacterium thermophilum (strain DSM 24528 / JCM 14929 / IAM 14863 / T): psd (Q67NP3)
- Syntrophotalea carbinolica (strain DSM 2380 / NBRC 103641 / GraBd1) (Pelobacter carbinolicus): psd (Q3A3A8)
- Syntrophus aciditrophicus (strain SB): psd (Q2LTR6)
- Thermobifida fusca (strain YX): psd (Q47NP2)
- Thiobacillus denitrificans (strain ATCC 25259 / T1): psd (Q3SHE5)
- Toxoplasma gondii (strain ATCC 50853 / GT1): PSD1mt (Q1PCQ8), PSD1pv (F6N7K6)
- Trichlorobacter lovleyi (strain ATCC BAA-1151 / DSM 17278 / SZ) (Geobacter lovleyi): psd (B3E5X3)
- Variovorax paradoxus (strain S110): psd (C5CU16)
- Verminephrobacter eiseniae (strain EF01-2): psd (A1WIF0)
- Vibrio campbellii (strain ATCC BAA-1116): psd (A7MZ50)
- Vibrio cholerae serotype O1 (strain ATCC 39315 / El Tor Inaba N16961): psd (Q9KV19)
- Vibrio cholerae serotype O1 (strain ATCC 39541 / Classical Ogawa 395 / O395): psd (A5F3N7)
- Vibrio cholerae serotype O1 (strain M66-2): psd (C3LR71)
- Vibrio parahaemolyticus serotype O3:K6 (strain RIMD 2210633): psd (Q87KZ9)
- Vibrio vulnificus (strain CMCP6): psd (Q8DCV8)
- Vibrio vulnificus (strain YJ016): psd (Q7MGZ5)
- Wigglesworthia glossinidia brevipalpis: psd (Q8D2C6)
- Wolbachia pipientis wMel: psd (Q73GB0)
- Wolbachia sp. subsp. Brugia malayi (strain TRS): psd (Q5GSL0)
- Wolbachia sp. subsp. Drosophila simulans (strain wRi): psd (C0R4E0)
- Xanthobacter versatilis: psd (A7IPD6)
- Xanthomonas campestris pv. campestris (strain 8004): psd (Q4UWE4)
- Xanthomonas campestris pv. campestris (strain ATCC 33913 / DSM 3586 / NCPPB 528 / LMG 568 / P 25): psd (Q8P7Q6)
- Xanthomonas campestris pv. campestris (strain B100): psd (B0RR72)
- Xanthomonas citri pv. citri (strain 306): psd (Q8PJ17)
- Xanthomonas euvesicatoria pv. vesicatoria (strain 85-10) (Xanthomonas campestris pv. vesicatoria): psd (Q3BRK2)
- Xanthomonas oryzae pv. oryzae (strain KACC10331 / KXO85): psd (Q5GXQ3)
- Xanthomonas oryzae pv. oryzae (strain MAFF 311018): psd (Q2P0T0)
- Xylella fastidiosa (strain 9a5c): psd (Q9PDL4)
- Xylella fastidiosa (strain M12): psd (B0U6J7)
- Xylella fastidiosa (strain M23): psd (B2I9I2)
- Xylella fastidiosa (strain Temecula1 / ATCC 700964): psd (Q87DS7)
- Yersinia enterocolitica serotype O:8 / biotype 1B (strain NCTC 13174 / 8081): psd (A1JIQ6)
- Yersinia pestis: psd (Q8ZIX1)
- Yersinia pestis (strain Pestoides F): psd (A4TRP9)
- Yersinia pestis bv. Antiqua (strain Angola): psd (A9QYP0)
- Yersinia pestis bv. Antiqua (strain Antiqua): psd (Q1C0Z1)
- Yersinia pestis bv. Antiqua (strain Nepal516): psd (Q1CEE6)
- Yersinia pseudotuberculosis serotype I (strain IP32953): psd (Q66FC4)
- Yersinia pseudotuberculosis serotype IB (strain PB1/+): psd (B2K1Z5)
- Yersinia pseudotuberculosis serotype O:1b (strain IP 31758): psd (A7FMY9)
- Yersinia pseudotuberculosis serotype O:3 (strain YPIII): psd (B1JMP9)
- Zymomonas mobilis subsp. mobilis (strain ATCC 31821 / ZM4 / CP4): psd (Q9X5E3)
